hepacama (ZFIN:ZDB-GENE-050522-198)
GO-CAM causal activity model. Organism: Danio rerio.

Annotated activities:
- hepacama has no recorded biological process [GO_REF:0000015]
- hepacama has no recorded molecular function [GO_REF:0000015]
Other statements:
- hepacama (located in cell-cell junction) [PMID 24824219]